Relations of Homo sapiens GNB4 in Comparative Toxicogenomics Database, through Pathway Commons
Gene-to-gene relations here were derived automatically, often by joining two papers through a shared chemical. They need not mean that one gene acts on the other.

GNB4 has its expression controlled by TGFB1 [PMID 30165855].
GNB4 has its state changed by CXCL8 [PMID 25435355, 28238931]; HSPA1A [PMID 25435355, 31730894].
GNB4 is affected by 17beta-estradiol [PMID 23019147, 30165855]; 17beta-hydroxy-5alpha-androstan-3-one [PMID 29581250]; Bisphenol B [PMID 34186270]; CGP 52608 [PMID 28238834]; Copper [PMID 20971185, 30911355]; Glyphosate [PMID 31295307]; N(alpha)-methyl-L-tryptophan [PMID 22595364, 31054353]; Resveratrol [PMID 23557933]; aflatoxin B1 [PMID 27153756]; all-trans-retinoic acid [PMID 20488242, 23724009]; aristolochic acid A [PMID 33212167]; benzo[a]pyrene [PMID 25435355, 27901495, 30157460]; bisphenol A [PMID 34186270]; caffeine [PMID 35688186]; chelator [PMID 30911355]; cobalt dichloride [PMID 19320972]; doxorubicin [PMID 29803840]; ivermectin [PMID 32959892]; methylmercury chloride [PMID 27188386]; raloxifene hydrochloride [PMID 19429434]; rotenone [PMID 29955902]; sunitinib [PMID 31533062]; tamoxifen [PMID 19429434]; valproic acid [PMID 23179753, 33150595]; zoledronic acid [PMID 20977926].
GNB4 is in a complex with GNG2 [PMID 25733868]; GNG3 [PMID 25733868]; GNGT1 [PMID 25733868]; RORA.